Organism: Bacillus thuringiensis subsp. konkukian (strain 97-27)

Member: Processive diacylglycerol beta-glucosyltransferase, gene ugtP (BT9727_0426), UniProt Q6HNU4, EC 2.4.1.315
  a 1,2-diacyl-3-O-(beta-D-glucopyranosyl)-sn-glycerol + UDP-alpha-D-glucose = a 1,2-diacyl-3-O-(beta-D-Glc-(1->6)-beta-D-Glc)-sn-glycerol + UDP + H(+) [RHEA:39031]
  a 1,2-diacyl-3-O-(beta-D-Glc-(1->6)-beta-D-Glc)-sn-glycerol + UDP-alpha-D-glucose = a 1,2-diacyl-3-O-(beta-D-Glc-(1->6)-beta-D-Glc-(1->6)-beta-D-Glc)-sn-glycerol + UDP + H(+) [RHEA:39027]
  a 1,2-diacyl-sn-glycerol + UDP-alpha-D-glucose = a 1,2-diacyl-3-O-(beta-D-glucopyranosyl)-sn-glycerol + UDP + H(+) [RHEA:17285]
  Location: Cell membrane
  Function: Processive glucosyltransferase involved in the biosynthesis of both the bilayer- and non-bilayer-forming membrane glucolipids. Is able to successively transfer up to three glucosyl residues to diacylglycerol (DAG), thereby catalyzing the formation of beta-monoglucosyl-DAG (3-O-(beta-D-glucopyranosyl)-1,2-diacyl-sn-glycerol), beta-diglucosyl-DAG (3-O-(beta-D-glucopyranosyl-beta-(1->6)-D-glucopyranosyl)-1,2-diacyl-sn-glycerol) and beta-triglucosyl-DAG (3-O-(beta-D-glucopyranosyl-beta-(1->6)-D-glucopyranosyl-beta-(1->6)-D-glucopyranosyl)-1,2-diacyl-sn-glycerol). Beta-diglucosyl-DAG is the predominant glycolipid found in Bacillales and is also used as a membrane anchor for lipoteichoic acid (LTA).
  Evidence for the pathway: by sequence model

Pathway: diglucosyl-diacylglycerol biosynthesis (glycolipid metabolism) in Bacillus thuringiensis subsp. konkukian (strain 97-27).
